NASP: innate immunity interactions
Curated in InnateDB. Organism: Homo sapiens.

EGR1 interacts with NASP (physical association; NASP dna). chromatin immunoprecipitation assay, monocyte, peripheral blood, PMID 19374776
NASP interacts with Stat3 (physical association). pull down, epithelial cell, embryonic kidney cell line, PMID 24013128
SP1 interacts with NASP (physical association; NASP dna). chromatin immunoprecipitation assay, monocyte, peripheral blood, PMID 19374776